GRB2-SOS:IRS-P (GRB2-SOS:IRS-P [cytosol])
Signalling relations curated in SPIKE. Organism: Homo sapiens.

- Complex with members: GRB2-SOS1/2, IRS [cytosol]